beta-lytic metalloendopeptidase
EC 3.4.24.32
Class: Hydrolases > Acting on peptide bonds (peptidases) > Metalloendopeptidases
Also called: Myxobacter beta-lytic proteinase; achromopeptidase component; beta-lytic metalloproteinase; beta-lytic protease; Myxobacterium sorangium beta-lytic proteinase; Myxobacter495 beta-lytic proteinase

Reaction:
- Cleavage of N-acetylmuramoyl!Ala, and of the insulin B chain at Gly23!Phe > Val18!Cya

Comment:
- From Achromobacter lyticus and Lysobacter enzymogenes. Digests bacterial cell walls. Type example of peptidase family M23.

Orthologs:
- beta-lytic metalloendopeptidase (K20749)

History:
- EC 3.4.24.32 created 1972 as EC 3.4.24.4, part transferred 1992 to EC 3.4.24.32

References:
- Whitaker DR et al. Lytic enzymes of Sorangium sp. A comparison of the proteolytic properties of the alpha- and beta-lytic proteases. Can J Biochem 43:1961-70 (1965) PMID:5880182
- Whitaker DR and Roy C. Concerning the nature of the alpha- and beta-lytic proteases of Sorangium sp. Can J Biochem 45:911-6 (1967) PMID:6034704
- Li SL et al. Molecular cloning and nucleotide sequence of the beta-lytic protease gene from Achromobacter lyticus. J Bacteriol 172:6506-11 (1990) PMID:2228973
